A human gene variant entry

Variations
* mutations; OmimVar: 608300

Networks
* Urea cycle (nt06010)

Diseases
* N-acetylglutamate synthase deficiency (H01032)
* Primary hyperammonemia (Urea cycle disorders) (H01398)

Name of this variant: NAGS deficiency
KEGG variant 162417v1, Homo sapiens
Type: 
Gene: NAGS  N-acetylglutamate synthase, mitochondrial

References
* Haberle J et al. Mutation analysis in patients with N-acetylglutamate synthase deficiency. Hum Mutat 21:593-7 (2003) PMID:12754705
